# hydrogen cyanide synthase HcnC (hcnC, PA2195)

Organism: Pseudomonas aeruginosa PAO1
Location: Cytoplasmic
General function: metabolic process, oxidation-reduction process
Specific function: oxidoreductase activity

## Gene Ontology
Function: oxidoreductase activity
Process: metabolic process; oxidation-reduction process